uncharacterized protein
KEGG ortholog K09742
